Text mining of the figure suggests these Homo sapiens genes: PC, NHS, CHAT, TH, ACHE, CHDH

Caption: ACh/choline metabolic pathway in sagittal mouse brain tissue sections. MALDI-MS images obtained at a lateral resolution of 100 μm. The data for CDP-choline (m/z 527.069, scaled to 50% of maximum intensity), α-GPC (m/z 258.109, scaled to 100% of maximum intensity), and betaine (m/z 156.042, scaled to 100% of maximum intensity) are normalized to the RMS of all data points, whereas ACh (m/z 146.118, scaled to 60% of maximum intensity) is normalized to its internal standard.
Paper: Integration of Mass Spectrometry Imaging and Machine Learning Visualizes Region-Specific Age-Induced and Drug-Target Metabolic Perturbations in the Brain. Theodosia Vallianatou, et al. ACS Chem Neurosci. 2021 May 19;12(10):1811-1823. PMC8291481, F4
Pathway figure: Integration of Mass Spectrometry Imaging and Machine Learning Visualizes Region-Specific Age-Induced and Drug-Target Metabolic Perturbations in the Brain
